EC 4.2.1.167: (R)-2-hydroxyglutaryl-CoA dehydratase (BRENDA)
Reaction: (R)-2-hydroxyglutaryl-CoA = (E)-glutaconyl-CoA + H2O
Class: Lyases > Carbon-oxygen lyases > Hydro-lyases
Synonyms: hgdAB, HgdC
BRENDA pathways: glutamate and glutamine metabolism
KEGG pathways: Butanoate metabolism
MetaCyc pathways: L-glutamate degradation V (via hydroxyglutarate); L-glutamate degradation XI (reductive Stickland reaction)

Protein:
- [Clostridium] symbiosum, Acidaminococcus fermentans, Acidaminococcus fermentans ATCC 25085 [Buckel 1980, Muller 1995, Locher 2001]
- hgdA (P11569), hgdB (P11570); Acidaminococcus fermentans, Acidaminococcus fermentans DSM 20731 [Buckel 1980, Schweiger 1987]
- hgdA (P11569), hgdB (P11570) (P11569 i.e. subunit alpha, P11570 i.e. subunit beta); Acidaminococcus fermentans, Acidaminococcus fermentans DSM 20731 [Thamer 2003, Hans 2002]
- hgdA (P11569), hgdB (P11570) (hgdA (P11569), hgdB (P11570): P11569: alpha-subunit, P11570: beta-subunit); Acidaminococcus fermentans [Schweiger 1987]
- hgdA (P11569), hgdB (P11570), hgdC (P11568) (P11569 i.e. subunit alpha, P11570 i.e. subunit beta, P11568 i.e. activator protein); Acidaminococcus fermentans, Acidaminococcus fermentans DSM 20731 [Hans 2000, Bendrat 1993, Hans 2008]
- hgdA (Q9X5B7), hgdB (Q9X5B8); [Clostridium] symbiosum, [Clostridium] symbiosum DSM 934 [Parthasarathy 2011, Hans 1999]
- hgdA (Q9X5B7), hgdB (Q9X5B8) (hgdB (Q9X5B8), hgdA (Q9X5B7): Q9X5B8: subunit beta (hgdB), Q9X5B7: subunit alpha (hgdA)); [Clostridium] symbiosum [Hans 1999]
- hgdB (Q9X5B8), hgdA (Q9X5B7) (Q9X5B8: subunit beta (hgdB), Q9X5B7: subunit alpha (hgdA)); [Clostridium] symbiosum HB 25 [Hans 1999]

Natural substrates and products:
- (R)-2-hydroxyglutaryl-CoA -> (E)-glutaconyl-CoA + H2O (the enzyme is involved in the fermentation of L-glutamate); Acidaminococcus fermentans, Acidaminococcus fermentans DSM 20731 [Schweiger 1987]

Substrates and products:
- in the presence of ATP one electron is transferred from flavodoxin hydroquinone via the [4Fe-4S]1+/2+ cluster of the activator protein to Mo(VI) of heterodimeric dehydratase, which is thereby reduced to Mo(V); Acidaminococcus fermentans, Acidaminococcus fermentans DSM 20731 [Hans 2002]
- no activity with 3-methylglutaconyl-CoA. The dehydratase is not specific for the CoA-moiety because (R)-2-hydroxyglutaryl-thioesters of N-acetylcysteamine and pantetheine serve as almost equal substrates; [Clostridium] symbiosum, [Clostridium] symbiosum DSM 934 [Parthasarathy 2011]
- (E)-glutaconyl-CoA + H2O <=> (R)-2-hydroxyglutaryl-CoA; [Clostridium] symbiosum, [Clostridium] symbiosum DSM 934, Acidaminococcus fermentans, Acidaminococcus fermentans ATCC 25085 [Parthasarathy 2011, Muller 1995]
- (E)-oxalocrotonyl-CoA + H2O <=> (2R)-2-hydroxy-5-oxoadipyl-CoA; [Clostridium] symbiosum, [Clostridium] symbiosum DSM 934 [Parthasarathy 2011]
- (E,E)-muconyl-CoA + H2O <=> (2R,4E)-2-hydroxy-4-hexenedioyl-CoA; [Clostridium] symbiosum, [Clostridium] symbiosum DSM 934 [Parthasarathy 2011]
- (R)-2-hydroxyadipyl-CoA -> ?; [Clostridium] symbiosum, [Clostridium] symbiosum DSM 934 [Parthasarathy 2011]
- (R)-2-hydroxyadipyl-CoA <=> (E)-2-hexenedioyl-CoA + H2O; [Clostridium] symbiosum, [Clostridium] symbiosum DSM 934 [Parthasarathy 2011]
- (R)-2-hydroxyglutaryl-CoA -> (E)-glutaconyl-CoA + H2O; [Clostridium] symbiosum, Acidaminococcus fermentans, Acidaminococcus fermentans DSM 20731 [Buckel 1980, Schweiger 1987, Thamer 2003]
- (R)-2-hydroxyglutaryl-CoA <=> (E)-glutaconyl-CoA + H2O; [Clostridium] symbiosum, [Clostridium] symbiosum DSM 934, Acidaminococcus fermentans, Acidaminococcus fermentans DSM 20731, Acidaminococcus fermentans ATCC 25085 [Parthasarathy 2011, Buckel 1980, Schweiger 1987, Hans 1999, Muller 1995]
- (R)-2-hydroxyglutaryl-N-acetylcysteamine <=> (E)-glutaconyl-N-acetylcysteamine + H2O; [Clostridium] symbiosum, [Clostridium] symbiosum DSM 934 [Parthasarathy 2011]
- butynedioyl-CoA -> oxaloacetate + CoA (product: initial products are 2-hydroxyfumaroyl-CoA or 2-hydroxymalyl-CoA which tautomerize to oxaloacetyl-CoA. The latter spontaneously hydrolyzes to oxaloacetate and coenzyme A); [Clostridium] symbiosum [Parthasarathy 2011]
- butynedioyl-CoA <=> ?; [Clostridium] symbiosum, [Clostridium] symbiosum DSM 934 [Parthasarathy 2011]
- muconyl-CoA <=> ? (hydration of butynedioyl-CoA most likely leads to 2-oxosuccinyl-CoA, which spontaneously hydrolyzes to oxaloacetate and CoASH); [Clostridium] symbiosum [Parthasarathy 2011]
- oxalocrotonyl-CoA <=> ?; [Clostridium] symbiosum [Parthasarathy 2011]
- S-(R)-2-hydroxyglutarylpantetheine <=> S-(E)-glutaconylpantetheine + H2O; [Clostridium] symbiosum [Parthasarathy 2011]

Cofactors:
- 4Fe-4S-center (the enzyme contains [4F-4S] clusters); Acidaminococcus fermentans [Schweiger 1987]
- [4Fe-4S]-center (each active component contains an oxygen sensitive diamagnetic [4Fe-4S]2+ cluster. Reduction of the [4Fe-4S]2+ cluster of the activator protein with dithionite yields a paramagnetic [4Fe-4S]1+ cluster with the unusual electron spin ground state S=3/2. Under air the activator protein looses its activity within seconds due to irreversible degradation of its [4Fe-4S]2+ cluster to a [2Fe-2S]2+ cluster. The [4Fe-4S]2+ cluster of the heterodimeric dehydratase cannot be reduced to a [4Fe-4S]1+ cluster); Acidaminococcus fermentans [Hans 2000]
- [4Fe-4S]-center (the [4Fe-4S](1+/2+) cluster of the activator protein is exposed to the solvent. Upon exchange of the bound ADP by ATP, the chelation rate by iron chelators is 8fold enhanced, indicating a large conformational change. Oxidized activator exhibits ATPase activity of 6 s(-1), which is completely abolished upon reduction by one electron); Acidaminococcus fermentans [Hans 2002]
- [4Fe-4S]-center (the actual dehydration is mediated by component D, which contains 1.0 [4Fe-4S]2+ cluster, 1.0 reduced riboflavin-5'-phosphate and about 0.1 molybdenum (VI) per heterodimer); Acidaminococcus fermentans [Thamer 2003]
- [4Fe-4S]-center (the reduced [4Fe-4S]+ cluster containing activator protein transfers one electron to the dehydratase driven by ATP hydrolysis, which activates the enzyme. With a tenfold excess of titanium(III) citrate at pH 8.0 the activator can be further reduced, yielding about 50% of a superreduced [4Fe-4S]0 cluster in the all-ferrous state. The superreduced cluster has apparent spectroscopic similarities with the corresponding [4Fe-4S]0 cluster described for the nitrogenase Fe-protein. Only one-electron transfer steps are involved in dehydratase catalysis); Acidaminococcus fermentans [Hans 2008]
- Ferredoxin (alternative electron donor besides flavodoxin is a two [4Fe-4S]1+/2+-cluster-containing ferredoxin, with redox potentials of 405 mV and 340mV. The flavodoxin is the dominant electron donor protein under iron-limiting conditions. The concentration of ferredoxin increases stepwise from about 0.2 micromol/g at 713 microM Fe to 1.1 micromol/g at 1745 microM Fe); Acidaminococcus fermentans [Thamer 2003]
- flavodoxin (dominant electron donor protein under iron-limiting conditions); Acidaminococcus fermentans [Thamer 2003]
- riboflavin (presence of trace amounts); Acidaminococcus fermentans [Hans 2000]
- riboflavin 5'-phosphate (1 mol per mol of heterodimeric dehydratase); Acidaminococcus fermentans [Hans 2000]
- riboflavin 5'-phosphate (the actual dehydration is mediated by component D, which contains 1.0 [4Fe-4S]2+ cluster, 1.0 reduced riboflavin-5'-phosphate and about 0.1 molybdenum (VI) per heterodimer); Acidaminococcus fermentans [Thamer 2003]
- riboflavin 5'-phosphate (the enzyme contains 1.0 mol of riboflavin 5'-phosphate per mol of heterodimeric enzyme); [Clostridium] symbiosum [Hans 1999]

Metals and ions:
- molybdenum or copper not detected; [Clostridium] symbiosum [Parthasarathy 2011]
- 4Fe-4S centre (the enzyme contains two [4Fe4S]2+ clusters. It is likely that the alpha and beta subunits are bridged by a [4Fe4S]2+ cluster. The enzyme contains 7.5 non-heme iron and 8.1 acid labile sulfur/heterodimer, symmetric cube-type structures); [Clostridium] symbiosum [Hans 1999]
- [4Fe-4S]2+ cluster; Acidaminococcus fermentans [Schweiger 1987]
- [4Fe-4S]2+ cluster (7.3 mol iron per mol heterodimeric enzyme, 8.1 mol sulfur per mol heterodimeric enzyme); [Clostridium] symbiosum [Hans 1999]
- Ca2+ (2.2 mol per mol of heterodimeric enzyme); [Clostridium] symbiosum [Parthasarathy 2011]
- Fe-S cluster (7.3 mol iron per mol of heterodimeric enzyme); [Clostridium] symbiosum [Parthasarathy 2011]
- Manganese (0.7 mol per mol of heterodimeric enzyme); [Clostridium] symbiosum [Parthasarathy 2011]
- Molybdenum (protein contains about 0.1 molybdenum (VI) per heterodimer. The enzyme has to be activated by the extremely oxygensensitive [4Fe-4S]1+/2+-cluster-containing homodimeric component A, which generates Mo(V) by an ATP/Mg2+-induced one-electron transfer); Acidaminococcus fermentans [Thamer 2003]
- Zinc (1.2 mol per mol of heterodimeric enzyme); [Clostridium] symbiosum [Parthasarathy 2011]

Activators (+):
- enzyme requires an activator protein HgdC for activity. Dehydratase activity is stimulated at least tenfold by cell-free extracts of Escherichia coli cells transformed with a plasmid carrying hgdC. On the chromosome the HgdC gene is located just before the catalytic subunits hgdA and hgdB; Acidaminococcus fermentans [Bendrat 1993]
- (R)-2-hydroxyglutaryl-CoA dehydratase component A; [Clostridium] symbiosum [Hans 1999]
- (R)-2-hydroxyglutaryl-CoA dehydratase component A (activator protein, UniProt ID Q9X5B6); [Clostridium] symbiosum [Parthasarathy 2011]
- Activator protein (the enzyme must be activated by an activator protein. Once activated, it can catalyse many turnovers); Acidaminococcus fermentans [Schweiger 1987]
- activator protein HgdC; [Clostridium] symbiosum [Parthasarathy 2011]
- activator protein HgdC (the enzyme is activated by ATP, MgCl2, and Ti(III)citrate by an activator protein (HgdC) that is present in the organism at very low concentrations. It is suggested that during the activation step, the electron of this cycle is fed into the enzyme by Ti(III)citrate and energized by hydrolysis of ATP. Both functions are apparently catalysed by the activator. The enzyme remains in this activated state for several turnovers); Acidaminococcus fermentans [Muller 1995]
- FMNH2 (1 mol per mol heterodimeric enzyme); [Clostridium] symbiosum [Hans 1999]
- FMNH2 (1.0 mol per mol of heterodimeric enzyme); [Clostridium] symbiosum [Parthasarathy 2011]
- riboflavin (0.3 mol per mol heterodimeric enzyme); [Clostridium] symbiosum [Hans 1999]
- riboflavin (0.3 mol per mol of heterodimeric enzyme); [Clostridium] symbiosum [Parthasarathy 2011]

KM:
- 0.052 mM for (R)-2-hydroxyglutaryl-CoA (pH 8.0, 21°C); [Clostridium] symbiosum [Parthasarathy 2011]
- 0.052 mM for (R)-2-hydroxyglutaryl-CoA (strictly anaerobic conditions, 25°C, Tris-HCl buffer, pH 8.0, (R)-2-hydroxyglutaryl-CoA dehydratase activator protein from Acidaminococcus fermentans); [Clostridium] symbiosum [Parthasarathy 2011]
- 0.09 mM for S-(R)-2-hydroxyglutarylpantetheine (strictly anaerobic conditions, 25°C, Tris-HCl buffer, pH 8.0, (R)-2-hydroxyglutaryl-CoA dehydratase activator protein from Acidaminococcus fermentans); [Clostridium] symbiosum [Parthasarathy 2011]
- 0.1 mM for (R)-2-hydroxyadipyl-CoA (pH 8.0, 21°C); [Clostridium] symbiosum [Parthasarathy 2011]
- 0.1 mM for (R)-2-hydroxyadipyl-CoA (strictly anaerobic conditions, 25°C, Tris-HCl buffer, pH 8.0, (R)-2-hydroxyglutaryl-CoA dehydratase activator protein from Acidaminococcus fermentans); [Clostridium] symbiosum [Parthasarathy 2011]
- 0.115 mM for (R)-2-hydroxyglutaryl-N-acetylcysteamine (strictly anaerobic conditions, 25°C, Tris-HCl buffer, pH 8.0, (R)-2-hydroxyglutaryl-CoA dehydratase activator protein from Acidaminococcus fermentans); [Clostridium] symbiosum [Parthasarathy 2011]
- 0.25 mM for (E)-glutaconyl-CoA (pH 8.0, 21°C); [Clostridium] symbiosum [Parthasarathy 2011]
- 0.25 mM for (E)-glutaconyl-CoA (strictly anaerobic conditions, 25°C, Tris-HCl buffer, pH 8.0, (R)-2-hydroxyglutaryl-CoA dehydratase activator protein from Acidaminococcus fermentans); [Clostridium] symbiosum [Parthasarathy 2011]
- 0.57 mM for (E,E)-muconyl-CoA (strictly anaerobic conditions, 25°C, Tris-HCl buffer, pH 8.0, (R)-2-hydroxyglutaryl-CoA dehydratase activator protein from Acidaminococcus fermentans); [Clostridium] symbiosum [Parthasarathy 2011]
- 0.57 mM for muconyl-CoA (pH 8.0, 21°C); [Clostridium] symbiosum [Parthasarathy 2011]
- 1.1 mM for (E)-oxalocrotonyl-CoA (strictly anaerobic conditions, 25°C, Tris-HCl buffer, pH 8.0, (R)-2-hydroxyglutaryl-CoA dehydratase activator protein from Acidaminococcus fermentans); [Clostridium] symbiosum [Parthasarathy 2011]
- 1.1 mM for oxalocrotonyl-CoA (pH 8.0, 21°C); [Clostridium] symbiosum [Parthasarathy 2011]
- 2.1 mM for butynedioyl-CoA (pH 8.0, 21°C); [Clostridium] symbiosum [Parthasarathy 2011]
- 2.1 mM for butynedioyl-CoA (strictly anaerobic conditions, 25°C, Tris-HCl buffer, pH 8.0, (R)-2-hydroxyglutaryl-CoA dehydratase activator protein from Acidaminococcus fermentans); [Clostridium] symbiosum [Parthasarathy 2011]

kcat:
- 82 s-1 for (R)-2-hydroxyglutaryl-CoA (strictly anaerobic conditions, 25°C, Tris-HCl buffer, pH 8.0, (R)-2-hydroxyglutaryl-CoA dehydratase activator protein from Acidaminococcus fermentans); [Clostridium] symbiosum [Parthasarathy 2011]

kcat/KM:
- 0.08 mM-1 s-1 for (E)-oxalocrotonyl-CoA (strictly anaerobic conditions, 25°C, Tris-HCl buffer, pH 8.0, (R)-2-hydroxyglutaryl-CoA dehydratase activator protein from Acidaminococcus fermentans); [Clostridium] symbiosum [Parthasarathy 2011]
- 0.14 mM-1 s-1 for butynedioyl-CoA (strictly anaerobic conditions, 25°C, Tris-HCl buffer, pH 8.0, (R)-2-hydroxyglutaryl-CoA dehydratase activator protein from Acidaminococcus fermentans); [Clostridium] symbiosum [Parthasarathy 2011]
- 0.8 mM-1 s-1 for muconyl-CoA (pH 8.0, 21°C); [Clostridium] symbiosum [Parthasarathy 2011]
- 1.4 mM-1 s-1 for butynedioyl-CoA (pH 8.0, 21°C); [Clostridium] symbiosum [Parthasarathy 2011]
- 1600 mM-1 s-1 for (R)-2-hydroxyglutaryl-CoA (pH 8.0, 21°C); [Clostridium] symbiosum [Parthasarathy 2011]
- 1600 mM-1 s-1 for (R)-2-hydroxyglutaryl-CoA (strictly anaerobic conditions, 25°C, Tris-HCl buffer, pH 8.0, (R)-2-hydroxyglutaryl-CoA dehydratase activator protein from Acidaminococcus fermentans); [Clostridium] symbiosum [Parthasarathy 2011]
- 27 mM-1 s-1 for (E)-glutaconyl-CoA (pH 8.0, 21°C); [Clostridium] symbiosum [Parthasarathy 2011]
- 27 mM-1 s-1 for (E)-glutaconyl-CoA (strictly anaerobic conditions, 25°C, Tris-HCl buffer, pH 8.0, (R)-2-hydroxyglutaryl-CoA dehydratase activator protein from Acidaminococcus fermentans); [Clostridium] symbiosum [Parthasarathy 2011]
- 440 mM-1 s-1 for (R)-2-hydroxyadipyl-CoA (pH 8.0, 21°C); [Clostridium] symbiosum [Parthasarathy 2011]
- 440 mM-1 s-1 for (R)-2-hydroxyadipyl-CoA (strictly anaerobic conditions, 25°C, Tris-HCl buffer, pH 8.0, (R)-2-hydroxyglutaryl-CoA dehydratase activator protein from Acidaminococcus fermentans); [Clostridium] symbiosum [Parthasarathy 2011]
- 560 mM-1 s-1 for (R)-2-hydroxyglutaryl-N-acetylcysteamine (strictly anaerobic conditions, 25°C, Tris-HCl buffer, pH 8.0, (R)-2-hydroxyglutaryl-CoA dehydratase activator protein from Acidaminococcus fermentans); [Clostridium] symbiosum [Parthasarathy 2011]
- 8.2 mM-1 s-1 for (E,E)-muconyl-CoA (strictly anaerobic conditions, 25°C, Tris-HCl buffer, pH 8.0, (R)-2-hydroxyglutaryl-CoA dehydratase activator protein from Acidaminococcus fermentans); [Clostridium] symbiosum [Parthasarathy 2011]
- 800 mM-1 s-1 for S-(R)-2-hydroxyglutarylpantetheine (strictly anaerobic conditions, 25°C, Tris-HCl buffer, pH 8.0, (R)-2-hydroxyglutaryl-CoA dehydratase activator protein from Acidaminococcus fermentans); [Clostridium] symbiosum [Parthasarathy 2011]
- 820 mM-1 s-1 for oxalocrotonyl-CoA (pH 8.0, 21°C); [Clostridium] symbiosum [Parthasarathy 2011]

Specific activity:
- 0.0558 µmol/min/mg (pH 7.0, 37°C); Acidaminococcus fermentans [Schweiger 1987]
- 32 µmol/min/mg (strictly anaerobic conditions, substrate (R)-2-hydroxyglutaryl-CoA, 200 mM potassium phosphate pH 7.0, 22°C); [Clostridium] symbiosum [Hans 1999]
- 54 µmol/min/mg (substrate (R)-2-hydroxyglutaryl-CoA, strictly anaerobic conditions, 25°C, Tris-HCl buffer, pH 8.0, (R)-2-hydroxyglutaryl-CoA dehydratase activator protein from Acidaminococcus fermentans); [Clostridium] symbiosum [Parthasarathy 2011]

Function:
- metabolism (the enzyme is involved in the fermentation of L-glutamate); Acidaminococcus fermentans [Schweiger 1987]

Subunits:
- heterodimer (1 * 53981 (gene hgdA) + 1 * 43033 (gene hgdB), calculation from amino acid sequence); [Clostridium] symbiosum [Parthasarathy 2011]
- heterodimer (1 * 54000 (alpha) + 1 * 42000 (beta), SDS-PAGE); [Clostridium] symbiosum [Hans 1999]
- heterodimer (1 * 54000, 1 * 42000, SDS-PAGE); [Clostridium] symbiosum [Hans 1999]
- heterodimer (1 * 55000, 1 * 42000, SDS-PAGE); Acidaminococcus fermentans [Schweiger 1987]
- tetramer (2 * 55000 (alpha), + 2 * 42000 (beta), SDS-PAGE); Acidaminococcus fermentans [Schweiger 1987]

Molecular weight:
- 100000 Da (gel filtration); [Clostridium] symbiosum [Hans 1999]
- 42000 Da; [Clostridium] symbiosum [Hans 1999]
- 42000 Da (1 * 54000, 1 * 42000, SDS-PAGE); [Clostridium] symbiosum [Hans 1999]
- 42000 Da (1 * 55000, 1 * 42000, SDS-PAGE); Acidaminococcus fermentans [Schweiger 1987]
- 42000 Da (2 * 55000 (alpha), + 2 * 42000 (beta), SDS-PAGE); Acidaminococcus fermentans [Schweiger 1987]
- 43033 Da (1 * 53981 (gene hgdA) + 1 * 43033 (gene hgdB), calculation from amino acid sequence); [Clostridium] symbiosum [Parthasarathy 2011]
- 53981 Da (1 * 53981 (gene hgdA) + 1 * 43033 (gene hgdB), calculation from amino acid sequence); [Clostridium] symbiosum [Parthasarathy 2011]
- 54000 Da; [Clostridium] symbiosum [Hans 1999]
- 54000 Da (1 * 54000, 1 * 42000, SDS-PAGE); [Clostridium] symbiosum [Hans 1999]
- 55000 Da (1 * 55000, 1 * 42000, SDS-PAGE); Acidaminococcus fermentans [Schweiger 1987]
- 55000 Da (2 * 55000 (alpha), + 2 * 42000 (beta), SDS-PAGE); Acidaminococcus fermentans [Schweiger 1987]

pH optimum:
- 7 (assay at); Acidaminococcus fermentans [Schweiger 1987]

Temperature optimum:
- 37 °C (assay at); Acidaminococcus fermentans [Schweiger 1987]

Storage:
- -80°C, frozen with liquid nitrogen, stable; [Clostridium] symbiosum [Hans 1999]
- -80°C, liquid nitrogen, long-term storage; [Clostridium] symbiosum [Hans 1999]
- 4°C anaerobic conditions, 1 week stable; [Clostridium] symbiosum [Hans 1999]
- 4°C, 1 week, anaerobic conditions, stable; [Clostridium] symbiosum [Hans 1999]
- 4°C, stable for several months; Acidaminococcus fermentans [Schweiger 1987]
- homodimeric activator, in the presence of 5 mM MgCl2 and 1 mM ADP or ATP, can be stabilized and stored for 4 days at 4°C without loss of activity; Acidaminococcus fermentans [Hans 2000]

Oxidation stability:
- oxygen sensitive with a half-life of 2 days under aerobic conditions; [Clostridium] symbiosum [Hans 1999]
- the enzyme is oxygen sensitive with a half-life of 2 days under aerobic conditions; [Clostridium] symbiosum [Hans 1999]
- under anaerobic conditions at 4°C for about 1 week without loss of activity; [Clostridium] symbiosum [Hans 1999]

Cloning:
- expression in Escherichia coli; Acidaminococcus fermentans [Bendrat 1993]

Purification:
- chromatography on blue-Sepharose; Acidaminococcus fermentans [Schweiger 1987]
- partail purification; Acidaminococcus fermentans [Buckel 1980]

Names used:
- hgdAB; [Clostridium] symbiosum, Acidaminococcus fermentans [Parthasarathy 2011, Schweiger 1987, Hans 1999, Muller 1995]
- HgdC (activator protein); Acidaminococcus fermentans [Bendrat 1993]

References:
[Parthasarathy 2011] Parthasarathy, A1.; Pierik, A.J.; Kahnt, J.; Zelder, O.; Buckel, W. Substrate specificity of 2-hydroxyglutaryl-CoA dehydratase from Clostridium symbiosum: toward a bio-based production of adipic acid (2011), Biochemistry, 50, 3540-3550.
[Buckel 1980] Buckel, W. The reversible dehydration of (R)-2-hydroxyglutarate to (E)-glutaconate (1980), Eur. J. Biochem., 106, 439-447.
[Schweiger 1987] Schweiger, G.; Dutscho R.; Buckel, W. Purification of 2-hydroxyglutaryl-CoA dehydratase from Acidaminococcus fermentans. An iron-sulfur protein (1987), Eur. J. Biochem., 169, 441-448.
[Hans 1999] Hans, M.; Sievers, J.; Müller, U.; Bill, E.; Vorholt, J.A.; Linder, D.; Buckel, W. 2-Hydroxyglutaryl-CoA dehydratase from Clostridium symbiosum (1999), Eur. J. Biochem., 265, 404-414.
[Hans 2000] Hans, M.; Buckel, W.; Bill, E. The iron-sulfur clusters in 2-hydroxyglutaryl-CoA dehydratase from Acidaminococcus fermentans. Biochemical and spectroscopic investigations (2000), Eur. J. Biochem., 267, 7082-7093.
[Thamer 2003] Thamer, W.; Cirpus, I.; Hans, M.; Pierik, A.J.; Selmer, T.; Bill, E.; Linder, D.; Buckel, W. A two [4Fe-4S]-cluster-containing ferredoxin as an alternative electron donor for 2-hydroxyglutaryl-CoA dehydratase from Acidaminococcus fermentans (2003), Arch. Microbiol., 179, 197-204.
[Hans 2002] Hans, M.; Bill, E.; Cirpus, I.; Pierik, A.J.; Hetzel, M.; Alber, D.; Buckel, W. Adenosine triphosphate-induced electron transfer in 2-hydroxyglutaryl-CoA dehydratase from Acidaminococcus fermentans (2002), Biochemistry, 41, 5873-5882.
[Muller 1995] Muller, U.; Buckel, W. Activation of (R)-2-hydroxyglutaryl-CoA dehydratase from Acidaminococcus fermentans (1995), Eur. J. Biochem., 230, 698-704.
[Bendrat 1993] Bendrat, K.; Mueller, U.; Klees, A.G.; Buckel, W. Identification of the gene encoding the activator of (R)-2-hydroxyglutaryl-CoA dehydratase from Acidaminococcus fermentans by gene expression in Escherichia coli (1993), FEBS Lett., 329, 329-331.
[Hans 2008] Hans, M.; Buckel, W.; Bill, E. Spectroscopic evidence for an all-ferrous [4Fe-4S]0 cluster in the superreduced activator of 2-hydroxyglutaryl-CoA dehydratase from Acidaminococcus fermentans (2008), J. Biol. Inorg. Chem., 13, 563-574.
[Locher 2001] Locher, K.P.; Hans, M.; Yeh, A.P.; Schmid, B.; Buckel, W.; Rees, D.C. Crystal structure of the Acidaminococcus fermentans 2-hydroxyglutaryl-CoA dehydratase component A (2001), J. Mol. Biol., 307, 297-308.